Organism: Pseudoalteromonas atlantica (strain T6c / ATCC BAA-1087)

Sub-pathway: L-arginine from L-ornithine and carbamoyl phosphate
Step 2 of 3: Argininosuccinate synthase, gene argG (Patl_0979), UniProt Q15X83, EC 6.3.4.5
  L-citrulline + L-aspartate + ATP = 2-(N(omega)-L-arginino)succinate + AMP + diphosphate + H(+) [RHEA:10932]
  Location: Cytoplasm
  Evidence for the pathway: by sequence model
Step 3 of 3: Argininosuccinate lyase, gene argH (Patl_0978), UniProt Q15X84, EC 4.3.2.1
  2-(N(omega)-L-arginino)succinate = fumarate + L-arginine [RHEA:24020]
  Location: Cytoplasm
  Evidence for the pathway: by sequence model

Sub-pathway: N(2)-acetyl-L-ornithine from L-glutamate
Step 3 of 4: N-acetyl-gamma-glutamyl-phosphate reductase, gene argC (Patl_0982), UniProt Q15X80, EC 1.2.1.38
  N-acetyl-L-glutamate 5-semialdehyde + phosphate + NADP(+) = N-acetyl-L-glutamyl 5-phosphate + NADPH + H(+) [RHEA:21588]
  Location: Cytoplasm
  Evidence for the pathway: by sequence model

Pathway: L-arginine biosynthesis (amino-acid biosynthesis) in Pseudoalteromonas atlantica (strain T6c / ATCC BAA-1087).
